MNXR162592: RNA synthesis lactis specific

Reaction: RNA biosynthesis lactis (MNXM1092432) + 100 diphosphate (MNXM11) + 40 ADP (MNXM40333) + 40 phosphate (MNXM9) = 22 UTP (MNXM1101474) + 32 GTP (MNXM1103553) + 20 CTP (MNXM1103718) + 66 ATP (MNXM3) + 40 H2O (WATER)
Not balanced or not checked.
Compounds:
- RNA biosynthesis lactis (MNXM1092432; biggM:RNA_LLA)
- diphosphate (MNXM11; chebi:33019), HO7P2, charge -3, SMILES [H]OP(=O)([O-])OP(=O)([O-])[O-]
- ADP (MNXM40333; chebi:456216), C10H12N5O10P2, charge -3, SMILES NC1=NC=NC2=C1N=CN2[C@@H]1O[C@H](COP(=O)([O-])OP(=O)([O-])[O-])[C@@H](O)[C@H]1O
- phosphate (MNXM9; chebi:43474), HO4P, charge -2, SMILES [H]OP(=O)([O-])[O-]
- UTP (MNXM1101474; chebi:46398), C9H11N2O15P3, charge -4, SMILES O=C1C=CN([C@@H]2O[C@H](COP(=O)([O-])OP(=O)([O-])OP(=O)([O-])[O-])[C@@H](O)[C@H]2O)C(=O)N1
- GTP (MNXM1103553; chebi:37565), C10H12N5O14P3, charge -4, SMILES NC1=NC2=C(N=CN2[C@@H]2O[C@H](COP(=O)([O-])OP(=O)([O-])OP(=O)([O-])[O-])[C@@H](O)[C@H]2O)C(=O)N1
- CTP (MNXM1103718; chebi:37563), C9H12N3O14P3, charge -4, SMILES NC1=NC(=O)N([C@@H]2O[C@H](COP(=O)([O-])OP(=O)([O-])OP(=O)([O-])[O-])[C@@H](O)[C@H]2O)C=C1
- ATP (MNXM3; chebi:30616), C10H12N5O13P3, charge -4, SMILES NC1=NC=NC2=C1N=CN2[C@@H]1O[C@H](COP(=O)([O-])OP(=O)([O-])OP(=O)([O-])[O-])[C@@H](O)[C@H]1O
- H2O (WATER; mnx:WATER), H2O, charge 0, SMILES [H]O[H]

The same reaction in each source database:
- BiGG RNAS_LLA (RNA synthesis lactis specific): 0.4 ADP C10H12N5O10P2 + 0.4 H+ + 0.4 Phosphate + Diphosphate + 0.01 RNA biosynthesis  lactis = 0.66 ATP C10H12N5O13P3 + 0.2 CTP C9H12N3O14P3 + 0.32 GTP C10H12N5O14P3 + 0.4 H2O H2O + 0.22 UTP C9H11N2O15P3
